Organism: Homo sapiens

Regulation collected from pathway and interaction resources:
1. E2F4 (Transcription factor E2F4) regulates transcription of [this gene product] [HTRIdb; PMID 17531812]
2. FOXP3 (Forkhead box protein P3) regulates transcription of [this gene product] [HTRIdb; PMID 20554955]

Intercellular roles and location: plasma membrane, transmembrane, transmembrane predicted

Target: CSMD3
Identifier: Q7Z407
Protein name: CUB and sushi domain-containing protein 3